Chorismate biosynthesis in Talaromyces marneffei (strain ATCC 18224 / CBS 334.59 / QM 7333) (Penicillium marneffei)

Class: Metabolic intermediate biosynthesis

Sub-pathway: chorismate from D-erythrose 4-phosphate and phosphoenolpyruvate
Step 2 of 7: Pentafunctional AROM polypeptide 1, gene aroM-1, UniProt B6QWH9, EC 4.2.3.4, 2.5.1.19, 2.7.1.71, 4.2.1.10, 1.1.1.25
  7-phospho-2-dehydro-3-deoxy-D-arabino-heptonate = 3-dehydroquinate + phosphate [RHEA:21968]
  3-dehydroquinate = 3-dehydroshikimate + H2O [RHEA:21096]
  shikimate + NADP(+) = 3-dehydroshikimate + NADPH + H(+) [RHEA:17737]
  shikimate + ATP = 3-phosphoshikimate + ADP + H(+) [RHEA:13121]
  3-phosphoshikimate + phosphoenolpyruvate = 5-O-(1-carboxyvinyl)-3-phosphoshikimate + phosphate [RHEA:21256]
  Cofactors: Zn(2+)
  Location: Cytoplasm
  Evidence for the pathway: by sequence model
Step 2 of 7: Pentafunctional AROM polypeptide 2, gene aroM-2, UniProt B6QCA7, EC 4.2.3.4, 2.5.1.19, 2.7.1.71, 4.2.1.10, 1.1.1.25
  7-phospho-2-dehydro-3-deoxy-D-arabino-heptonate = 3-dehydroquinate + phosphate [RHEA:21968]
  3-dehydroquinate = 3-dehydroshikimate + H2O [RHEA:21096]
  shikimate + NADP(+) = 3-dehydroshikimate + NADPH + H(+) [RHEA:17737]
  shikimate + ATP = 3-phosphoshikimate + ADP + H(+) [RHEA:13121]
  3-phosphoshikimate + phosphoenolpyruvate = 5-O-(1-carboxyvinyl)-3-phosphoshikimate + phosphate [RHEA:21256]
  Cofactors: Zn(2+)
  Location: Cytoplasm
  Function: The AROM polypeptide catalyzes 5 consecutive enzymatic reactions in prechorismate polyaromatic amino acid biosynthesis.
  Evidence for the pathway: by sequence model
Step 3 of 7: Pentafunctional AROM polypeptide 1, gene aroM-1, UniProt B6QWH9, EC 4.2.3.4, 2.5.1.19, 2.7.1.71, 4.2.1.10, 1.1.1.25
  7-phospho-2-dehydro-3-deoxy-D-arabino-heptonate = 3-dehydroquinate + phosphate [RHEA:21968]
  3-dehydroquinate = 3-dehydroshikimate + H2O [RHEA:21096]
  shikimate + NADP(+) = 3-dehydroshikimate + NADPH + H(+) [RHEA:17737]
  shikimate + ATP = 3-phosphoshikimate + ADP + H(+) [RHEA:13121]
  3-phosphoshikimate + phosphoenolpyruvate = 5-O-(1-carboxyvinyl)-3-phosphoshikimate + phosphate [RHEA:21256]
  Cofactors: Zn(2+)
  Location: Cytoplasm
  Function: The AROM polypeptide catalyzes 5 consecutive enzymatic reactions in prechorismate polyaromatic amino acid biosynthesis.
  Evidence for the pathway: by sequence model
Step 3 of 7: Pentafunctional AROM polypeptide 2, gene aroM-2, UniProt B6QCA7, EC 4.2.3.4, 2.5.1.19, 2.7.1.71, 4.2.1.10, 1.1.1.25
  7-phospho-2-dehydro-3-deoxy-D-arabino-heptonate = 3-dehydroquinate + phosphate [RHEA:21968]
  3-dehydroquinate = 3-dehydroshikimate + H2O [RHEA:21096]
  shikimate + NADP(+) = 3-dehydroshikimate + NADPH + H(+) [RHEA:17737]
  shikimate + ATP = 3-phosphoshikimate + ADP + H(+) [RHEA:13121]
  3-phosphoshikimate + phosphoenolpyruvate = 5-O-(1-carboxyvinyl)-3-phosphoshikimate + phosphate [RHEA:21256]
  Cofactors: Zn(2+)
  Location: Cytoplasm
  Function: The AROM polypeptide catalyzes 5 consecutive enzymatic reactions in prechorismate polyaromatic amino acid biosynthesis.
  Evidence for the pathway: by sequence model
Step 4 of 7: Pentafunctional AROM polypeptide 1, gene aroM-1, UniProt B6QWH9, EC 4.2.3.4, 2.5.1.19, 2.7.1.71, 4.2.1.10, 1.1.1.25
  7-phospho-2-dehydro-3-deoxy-D-arabino-heptonate = 3-dehydroquinate + phosphate [RHEA:21968]
  3-dehydroquinate = 3-dehydroshikimate + H2O [RHEA:21096]
  shikimate + NADP(+) = 3-dehydroshikimate + NADPH + H(+) [RHEA:17737]
  shikimate + ATP = 3-phosphoshikimate + ADP + H(+) [RHEA:13121]
  3-phosphoshikimate + phosphoenolpyruvate = 5-O-(1-carboxyvinyl)-3-phosphoshikimate + phosphate [RHEA:21256]
  Cofactors: Zn(2+)
  Location: Cytoplasm
  Function: The AROM polypeptide catalyzes 5 consecutive enzymatic reactions in prechorismate polyaromatic amino acid biosynthesis.
  Evidence for the pathway: by sequence model
Step 4 of 7: Pentafunctional AROM polypeptide 2, gene aroM-2, UniProt B6QCA7, EC 4.2.3.4, 2.5.1.19, 2.7.1.71, 4.2.1.10, 1.1.1.25
  7-phospho-2-dehydro-3-deoxy-D-arabino-heptonate = 3-dehydroquinate + phosphate [RHEA:21968]
  3-dehydroquinate = 3-dehydroshikimate + H2O [RHEA:21096]
  shikimate + NADP(+) = 3-dehydroshikimate + NADPH + H(+) [RHEA:17737]
  shikimate + ATP = 3-phosphoshikimate + ADP + H(+) [RHEA:13121]
  3-phosphoshikimate + phosphoenolpyruvate = 5-O-(1-carboxyvinyl)-3-phosphoshikimate + phosphate [RHEA:21256]
  Cofactors: Zn(2+)
  Location: Cytoplasm
  Function: The AROM polypeptide catalyzes 5 consecutive enzymatic reactions in prechorismate polyaromatic amino acid biosynthesis.
  Evidence for the pathway: by sequence model
Step 5 of 7: Pentafunctional AROM polypeptide 1, gene aroM-1, UniProt B6QWH9, EC 4.2.3.4, 2.5.1.19, 2.7.1.71, 4.2.1.10, 1.1.1.25
  7-phospho-2-dehydro-3-deoxy-D-arabino-heptonate = 3-dehydroquinate + phosphate [RHEA:21968]
  3-dehydroquinate = 3-dehydroshikimate + H2O [RHEA:21096]
  shikimate + NADP(+) = 3-dehydroshikimate + NADPH + H(+) [RHEA:17737]
  shikimate + ATP = 3-phosphoshikimate + ADP + H(+) [RHEA:13121]
  3-phosphoshikimate + phosphoenolpyruvate = 5-O-(1-carboxyvinyl)-3-phosphoshikimate + phosphate [RHEA:21256]
  Cofactors: Zn(2+)
  Location: Cytoplasm
  Function: The AROM polypeptide catalyzes 5 consecutive enzymatic reactions in prechorismate polyaromatic amino acid biosynthesis.
  Evidence for the pathway: by sequence model
Step 5 of 7: Pentafunctional AROM polypeptide 2, gene aroM-2, UniProt B6QCA7, EC 4.2.3.4, 2.5.1.19, 2.7.1.71, 4.2.1.10, 1.1.1.25
  7-phospho-2-dehydro-3-deoxy-D-arabino-heptonate = 3-dehydroquinate + phosphate [RHEA:21968]
  3-dehydroquinate = 3-dehydroshikimate + H2O [RHEA:21096]
  shikimate + NADP(+) = 3-dehydroshikimate + NADPH + H(+) [RHEA:17737]
  shikimate + ATP = 3-phosphoshikimate + ADP + H(+) [RHEA:13121]
  3-phosphoshikimate + phosphoenolpyruvate = 5-O-(1-carboxyvinyl)-3-phosphoshikimate + phosphate [RHEA:21256]
  Cofactors: Zn(2+)
  Location: Cytoplasm
  Function: The AROM polypeptide catalyzes 5 consecutive enzymatic reactions in prechorismate polyaromatic amino acid biosynthesis.
  Evidence for the pathway: by sequence model
Step 6 of 7: Pentafunctional AROM polypeptide 1, gene aroM-1, UniProt B6QWH9, EC 4.2.3.4, 2.5.1.19, 2.7.1.71, 4.2.1.10, 1.1.1.25
  7-phospho-2-dehydro-3-deoxy-D-arabino-heptonate = 3-dehydroquinate + phosphate [RHEA:21968]
  3-dehydroquinate = 3-dehydroshikimate + H2O [RHEA:21096]
  shikimate + NADP(+) = 3-dehydroshikimate + NADPH + H(+) [RHEA:17737]
  shikimate + ATP = 3-phosphoshikimate + ADP + H(+) [RHEA:13121]
  3-phosphoshikimate + phosphoenolpyruvate = 5-O-(1-carboxyvinyl)-3-phosphoshikimate + phosphate [RHEA:21256]
  Cofactors: Zn(2+)
  Location: Cytoplasm
  Evidence for the pathway: by sequence model
Step 6 of 7: Pentafunctional AROM polypeptide 2, gene aroM-2, UniProt B6QCA7, EC 4.2.3.4, 2.5.1.19, 2.7.1.71, 4.2.1.10, 1.1.1.25
  7-phospho-2-dehydro-3-deoxy-D-arabino-heptonate = 3-dehydroquinate + phosphate [RHEA:21968]
  3-dehydroquinate = 3-dehydroshikimate + H2O [RHEA:21096]
  shikimate + NADP(+) = 3-dehydroshikimate + NADPH + H(+) [RHEA:17737]
  shikimate + ATP = 3-phosphoshikimate + ADP + H(+) [RHEA:13121]
  3-phosphoshikimate + phosphoenolpyruvate = 5-O-(1-carboxyvinyl)-3-phosphoshikimate + phosphate [RHEA:21256]
  Cofactors: Zn(2+)
  Location: Cytoplasm
  Evidence for the pathway: by sequence model
